Dcdc2a (MGI:MGI:2652818)
Organism: Mus musculus
Type: Gene Ontology causal activity model

Annotated activities:
- Dcdc2a acts causally upstream of or within synaptic transmission, glutamatergic (occurs in cortical layer IV) [mutant phenotype: PMID 26250775]
- Dcdc2a acts causally upstream of or within neuron migration (occurs in cerebral cortex) [genetic interaction: PMID 21689730]
- Dcdc2a acts causally upstream of or within dendrite morphogenesis (occurs in neocortex; occurs in CNS neuron (sensu Vertebrata)) [genetic interaction: PMID 21689730]
- Dcdc2a acts causally upstream of or within neuronal action potential (occurs in pyramidal neuron; occurs in neocortex) [mutant phenotype: PMID 24094509]
- Dcdc2a acts causally upstream of or within synaptic transmission, glutamatergic (occurs in neocortex; occurs in pyramidal neuron) [mutant phenotype: PMID 24094509]
- Dcdc2a has no recorded molecular function [no data found: GO_REF:0000015]
- Dcdc2a acts causally upstream of or within visual learning [mutant phenotype: PMID 21883923]